SynGO synapse annotation of Olfm1
Organism: Mus musculus
Type: Gene Ontology causal activity model
Rationale: Figure 1,2: IPs, surface plasmon resonance and crosslinking showed that Noelin1 (OLFM1) interacts directly with GluA2 (GRIA2). Figure 4: STED imaging in DIV21 cultured hippocampal neurons showed Noelin1 (OLFM1) co-localized with GluA2 (GRIA2) and Homer1 at the PSD.. Experimental description: Figure 4: "STED imaging in DIV21 cultured hippocampal neurons" antibody: Noelin1, Neuromab, Clone K96/7

Annotated activities:
1. activity of Olfm1 [cell-based assay, direct assay, immunodetection assay, super-resolution microscopy: PMID 30067977]
   occurs in: extrinsic component of postsynaptic density membrane (part of glutamatergic synapse (part of hippocampal formation)) [PMID 30067977]

Gene products: Olfm1